Drug: Muparfostat (USAN)
KEGG drug D10649

Properties:
- Formula: C12H23O35PS7(C6H10O14S3)n

Efficacy:
- Antineoplastic

Comment:
- Chemical structure group: DG01843

Cross-references:
- CAS: 1020105-89-8
- PubChem: 254741610
